Pathway figure: Oxidative Stress and 4-hydroxy-2-nonenal (4-HNE): Implications in the Pathogenesis and Treatment of Aging-related Diseases
Paper: Oxidative Stress and 4-hydroxy-2-nonenal (4-HNE): Implications in the Pathogenesis and Treatment of Aging-related Diseases. Yanling Li, et al. J Immunol Res. 2022;2022:2233906. PMC8994689, F3
Text mining of the figure suggests these Homo sapiens genes: LPO, NOX4, RPE
Text mining of the figure suggests these Mus musculus genes: Pd, Ad, Lpo, amd, Nox4, Rpe, 106821731

Caption: Role of 4-HNE in aging-related diseases. AD and PD: 4-HNE induces protein aggregation, abnormal aggregates of Aβ forms SP, and hyperphosphorylation of tau protein to form NFTs, which eventually leads to AD; aggregates of α-synuclein form Lewy body-like inclusions leading to PD. ARHL: 4-HNE (1) causes DNA damage; (2) increases p21, p38, and p-p38 activity; (3) reduces p19 and BubR1 activity. Cancer: 4-HNE (1) causes DNA damage; (2) affects protein function; (3) directly modifies cysteine residues (Cys 513, 518) on KEAP1, thus leading to KEAP1/Nrf2 pathway activation and increases the expression levels of Nrf2-ARE target genes, thus, activating the antioxidant-related pathways to influence cancer progression. AMD: 4-HNE (1) causes DNA damage; (2) activates NF-κB, p53, Caspase-3, and NOX4 activity, thereby, inducing retinal pigment epithelium (RPE) apoptosis.
